Drug group: CYP2C19 substrate
KEGG drug group DG01639

## Class
  Metabolizing enzyme substrate

## Members
  Omeprazole
  D00455  Omeprazole (JP19/USP/INN)  <JP/US>
  D01207  Omeprazole sodium (USAN)
  D05261  Omeprazole sodium injection (JAN)  <JP>
  D05259  Omeprazole magnesium (USP)  <US>
  Pantoprazole
  D05353  Pantoprazole (USAN/INN)
  D02593  Pantoprazole sodium (USP); Pantoprazole sodium hydrate (JAN)  <US>
  D00355  Lansoprazole (JP19/USP/INN)  <JP/US>
  Rabeprazole
  D08463  Rabeprazole (INN)
  D00724  Rabeprazole sodium (JP19/USP)  <JP/US>
  Esomeprazole
  D07917  Esomeprazole (INN)
  D01984  Esomeprazole magnesium (USP); Esomeprazole magnesium hydrate (JP19)  <JP/US>
  D04056  Esomeprazole sodium (USAN)  <US>
  D09339  Esomeprazole potassium (USAN)
  D10120  Esomeprazole strontium (USAN)  <US>
  D11114  Esomeprazole magnesium dihydrate  <US>
  Dexlansoprazole
  D08903  Dexlansoprazole (INN/USAN)  <US>
  D12816  Dexlansoprazole sesquihydrate  <US>
  Vonoprazan
  D11784  Vonoprazan (USAN/INN)
  D10466  Vonoprazan fumarate (JAN/USAN)  <JP/US>
  D09742  Lansoprazole, amoxicillin hydrate and metronidazole
  D10246  Omeprazole, clarithromycin and amoxicillin
  D08774  Amoxicillin hydrate, clarithromycin and lansoprazole  <US>
  D10519  Rabeprazole, amoxicillin and clarithromycin
  D10520  Rabeprazole, amoxicillin and metronidazole
  D10775  Vonoprazan, amoxicillin and clarithromycin  <JP>
  D10774  Vonoprazan, amoxicillin and metronidazole  <JP>
  D11858  Omeprazole magnesium, amoxicillin and rifabutin  <US>
  Fenfluramine
  D07945  Fenfluramine (INN)
  D04148  Fenfluramine hydrochloride (JAN/USAN)  <JP/US>
  Clopidogrel
  D07729  Clopidogrel (USP/INN)
  D00769  Clopidogrel bisulfate (USP); Clopidogrel sulfate (JP19); Clopidogrel sulfate tablets (JP19)  <JP/US>
  D10823  Clopidogrel hydrochloride
  D10824  Clopidogrel besilate
  D01896  Cilostazol (JP19/USP/INN)  <JP/US>
  D10513  Clopidogrel sulfate and aspirin  <JP>
  D10527  Acetylsalicylic acid and lansoprazole  <JP>
  D11330  Voxelotor (USAN)  <US>
  D12265  Mavacamten (JAN/USAN/INN)  <JP/US>
  D12963  Macitentan and tadalafil  <JP/US>
  Propranolol
  D08443  Propranolol (INN)
  D00483  Propranolol hydrochloride (JP19/USP)  <JP/US>
  D01173  Cilnidipine (JP19/INN)  <JP>
  Terbinafine
  D02375  Terbinafine (USAN/INN)
  D02219  Terbinafine hydrochloride (JP19/USP)  <JP/US>
  Doxepin
  D07875  Doxepin (INN)
  D00814  Doxepin hydrochloride (USP)  <US>
  D11400  Abrocitinib (JAN/USAN)  <JP/US>
  D02577  Flibanserin (USAN/INN)  <US>
  D11976  Fezolinetant (JAN/USAN)  <US>
  D04463  Norgestrel and ethinylestradiol tablets (JP19)  <JP/US>
  D04484  Desogestrel and ethinylestradiol  <JP/US>
  D00066  Progesterone (JP19/USP/INN)  <JP/US>
  Nelfinavir
  D08259  Nelfinavir (INN)
  D00899  Nelfinavir mesylate (USAN/INN); Nelfinavir mesilate (JAN)  <US>
  D04112  Etravirine (JAN/USAN/INN)  <US>
  Selumetinib
  D09666  Selumetinib (USAN/INN)
  D10024  Selumetinib sulfate (JAN/USAN)  <JP/US>
  Lapatinib
  D08108  Lapatinib (INN)
  D04024  Lapatinib ditosylate (USAN); Lapatinib tosilate hydrate (JAN)  <JP/US>
  Fedratinib
  D10630  Fedratinib (USAN/INN)
  D11296  Fedratinib hydrochloride (USAN); Fedratinib hydrochloride hydrate (JAN)  <JP/US>
  Momelotinib
  D10315  Momelotinib (USAN/INN)
  D10358  Momelotinib dihydrochloride (USAN)
  D10889  Momelotinib hydrochloride hydrate (JAN)  <JP/US>
  D11977  Fruquintinib (JAN/USAN)  <JP/US>
  Vorasidenib
  D11834  Vorasidenib (USAN/INN)
  D11835  Vorasidenib citrate (USAN); Vorasidenib citric acid hydrate (JAN)  <JP/US>
  D11954  Belzutifan (JAN/USAN/INN)  <JP/US>
  Nirogacestat
  D10960  Nirogacestat (USAN/INN)
  D11453  Nirogacestat hydrobromide (USAN)  <US>
  Etrasimod
  D10930  Etrasimod (USAN)
  D10931  Etrasimod arginine (USAN); Etrasimod L-arginine (JAN)  <JP/US>
  Tofacitinib
  D09970  Tofacitinib (USAN)
  D09783  Tofacitinib citrate (JAN/USAN)  <JP/US>
  D01583  Pirfenidone (JAN/USAN/INN)  <JP/US>
  D11576  Naproxen and esomeprazole magnesium  <US>
  D00768  Carisoprodol (JAN/USP/INN)  <US>
  D09365  Palovarotene (JAN/USAN/INN)  <JP/US>
  Esketamine
  D07283  Esketamine (USAN/INN)
  D10627  Esketamine hydrochloride (JAN/USAN)  <US>
  D00700  Mephobarbital (JAN/USP); Methylphenobarbital (INN)
  Phenytoin
  D00512  Phenytoin (JP19/USP/INN)  <JP/US>
  D02103  Phenytoin sodium (USP); Phenytoin sodium for injection (JP19)  <JP/US>
  D00375  Mephenytoin (USP/INN)
  Fosphenytoin
  D07993  Fosphenytoin (INN)
  D02096  Fosphenytoin sodium (USP)  <US>
  D07595  Fosphenytoin sodium hydrate (JAN)  <JP>
  D03844  Phenytoin, phenobarbital and caffeine and sodium benzoate
  D07583  Phenytoin and phenobarbital  <JP>
  D05928  Stiripentol (JAN/USAN/INN)  <JP/US>
  D07299  Lacosamide (JAN/USAN/INN)  <JP/US>
  D08879  Brivaracetam (JAN/USAN/INN)  <JP/US>
  D10915  Cannabidiol (JAN/USAN/INN)  <US>
  D11150  Cenobamate (JAN/USAN/INN)  <US>
  D04300  Ganaxolone (USAN/INN)  <US>
  D00293  Diazepam (JP19/USP/INN)  <JP/US>
  D01253  Clobazam (JAN/USAN/INN)  <JP/US>
  D08283  Nordazepam (INN)
  D10082  Suvorexant (JAN/USAN)  <JP/US>
  Dexmedetomidine
  D00514  Dexmedetomidine (USAN/INN)
  D01205  Dexmedetomidine hydrochloride (JAN/USP)  <JP/US>
  Imipramine
  D08070  Imipramine (INN)
  D00815  Imipramine hydrochloride (JP19/USP)  <JP/US>
  D08071  Imipramine pamoate (USP)  <US>
  Clomipramine
  D07727  Clomipramine (INN)
  D00811  Clomipramine hydrochloride (JP19/USP)  <JP/US>
  Amitriptyline
  D07448  Amitriptyline (INN)
  D00809  Amitriptyline hydrochloride (JP19/USP)  <JP/US>
  Sertraline
  D02360  Sertraline (INN)
  D00825  Sertraline hydrochloride (JAN/USP)  <JP/US>
  Escitalopram
  D07913  Escitalopram (INN)
  D02567  Escitalopram oxalate (JAN/USP)  <JP/US>
  D02561  Moclobemide (USAN/INN)
  Vilazodone
  D09698  Vilazodone (USAN/INN)
  D09699  Vilazodone hydrochloride (USAN)  <US>
  Vortioxetine
  D10184  Vortioxetine (USAN)
  D10185  Vortioxetine hydrobromide (JAN/USAN)  <JP/US>
  D12544  Vortioxetine hemihydrobromide (USAN)
  Methadone
  D08195  Methadone (BAN)
  D02102  Methadone hydrochloride (JAN/USP)  <JP/US>
  Proguanil
  D08428  Proguanil (INN)
  D02487  Proguanil hydrochloride (JAN/USP)
  D02472  Atovaquone and proguanil hydrochloride  <JP/US>
  Hydrocodone
  D08045  Hydrocodone (INN)
  D03725  Hydrocodone bitartrate (USP)  <US>
  D04461  Hydrocodone polistirex (USAN)
  D08046  Hydrocodone hydrochloride
  Dorzolamide
  D07871  Dorzolamide (INN)
  D00653  Dorzolamide hydrochloride (JP19/USP)  <JP/US>
  D08493  Dorzolamide hydrochloride and timolol maleate (JP19)  <JP/US>
  Sarpogrelate
  D08508  Sarpogrelate (INN)
  D01624  Sarpogrelate hydrochloride (JP19)  <JP>
  D10525  Valsartan and cilnidipine  <JP>
  D11706  Omeprazole and sodium bicarbonate  <US>
  D12756  Vonoprazan and amoxicillin  <US>
  D11616  Aspirin and omeprazole
  D11587  Carisoprodol, aspirin and codeine phosphate
  D11586  Carisoprodol and aspirin
  D12253  Aficamten (JAN/USAN/INN)
